Type: protein
Organism: Homo sapiens

Targets:
- [this protein] is a component of U2AF1/[this protein] (complex). PMID 8647433
- [this protein] is a component of ZRSR2/[this protein] (complex). PMID 9237760

Regulator: U2AF2
Identifier: P26368
Protein name: Splicing factor U2AF 65 kDa subunit